Organism: Homo sapiens
Type: enzyme
EC: 5.3.1.22
General function: Carbohydrate transport and metabolism
Specific function: Catalyzes the reversible isomerization between hydroxypyruvate and 2-hydroxy-3-oxopropanoate (also termed tartronate semialdehyde) (By similarity).
Domains: AP_endonuc_2 (PF01261)

Reactions:
Hydroxypyruvic acid = Tartronate semialdehyde (experimental data; R01394)

Associated metabolites:
Hydroxypyruvic acid; Tartronate semialdehyde

Pathways:
Glyoxylate and dicarboxylate metabolism (map00630)

Gene Ontology:
Molecular function: hydroxypyruvate isomerase activity

References:
PMID 15489334, PMID 16710414

Protein: Putative hydroxypyruvate isomerase (gene HYI, UniProt Q5T013, HMDBP10022, locus 1p34.2); also called Endothelial cell apoptosis protein E-CE1